H2BC15: pathway-derived functional interactions
Reactome functional interaction network. Organism: Homo sapiens.

H2BC15 is acted on by [catalysis] ATF2.
H2BC15 is acted on by [expression control] TAF1.
H2BC15 is functionally linked, without direction, to [same complex, shared input] CDC73, CTR9, LEO1, PAF1, RNF20, RNF40, RPS27A, RTF1, SKIC8, UBA52, UBB, UBC, UBE2A, UBE2B, WAC.